Automatic matches of the figure's words to Homo sapiens gene names (unchecked): TNF, TRADD, FADD, BID, PLP2, BAX, MDM2, APAF1, XIAP

Caption: The mechanisms of PEDV regulating the apoptosis pathway. PEDV S1 protein activates caspase-8 and caspase-3 to trigger the extrinsic apoptosis. Additionally, PEDV S1 triggers the translocation of apoptosis-inducing factor (AIF) from mitochondria to the nucleus, leading to caspase-independent apoptosis. PEDV nsp5 disrupts mitochondrial membrane potential, resulting in the release of cytochrome c and activation of caspase-9/-3-induced apoptosis. PEDV ORF3 inhibits apoptosis through suppressing caspase-3 activation. PEDV PLP2 stabilizes MDM2 and promotes p53 degradation, inhibiting the transcription of pro-apoptotic BAX/BAK and then suppressing the apoptosis pathway. PEDV infection activates p53 by inducing the accumulation of ROS, which upregulates pro-apoptotic proteins, PUMA and Bax, and triggers intrinsic apoptosis
Paper: Porcine Epidemic Diarrhea-Virus-Induced Cell Death: Mechanistic Insights and Therapeutic Strategies. Miao Zhang, et al. Vet Sci. 2025 Nov;12(11). PMC12656797, F1
Pathway figure: Mechanisms of PEDV regulating the apoptosis pathway
